# TEL2-TTI1-TTI2 complex
Organism: Saccharomyces cerevisiae S288C
Complex Portal accession: CPX-1422
Also called: TTT complex; TEL2 complex

Regulates the stability of phosphatidylinositol 3-kinase-related protein kinases (PIKKs) such as TEL1 (P38110) and MEC1 (P38111), which are required for checkpoint signaling. Newly synthesized PIKK interacts with TEL2, in the TEL2-TTI1-TTI2 complex assisted by HSP90 (P02829). Phosphorylated TEL2 then appears to mediate the interaction between PIKK and R2TP complex to eventually lead to the proper assembly of PIKK.

Gene Ontology: nucleus (GO:0005634); protein stabilization (GO:0050821); positive regulation of DNA damage checkpoint (GO:2000003); TTT complex (GO:0110078)

Components:
1. TTI1 (TEL2-interacting protein 1, UniProt P36097)
2. TTI2 (TEL2-interacting protein 2, UniProt P47168)
3. TEL2 (Telomere length regulation protein TEL2, UniProt P53038)

Evidence: physical interaction evidence used in manual assertion (ECO:0000353); intact:EBI-4567545